Pathway figure: Neuroimmune Mechanisms Underlying Neuropathic Pain: The Potential Role of TNF-Alpha-Necroptosis Pathway
Paper: Neuroimmune Mechanisms Underlying Neuropathic Pain: The Potential Role of TNF-α-Necroptosis Pathway. Yi-Wen Duan, et al. Int J Mol Sci. 2022 Jul;23(13):7191. PMC9266916, F1
Possible Homo sapiens genes, matched automatically to the figure's text: TRAF2, TRADD, RIPK1, RIPK3, MLKL, FADD

Caption: Tumor necrosis factor-alpha (TNF-α)/TNF receptor 1 (TNFR1)-mediated inflammatory response and cell death pathways. The binding of TNF-α to TNFR1 triggers inflammatory responses, apoptosis and necroptosis. Ubiquitination of receptor interacting protein kinase 1 (RIPK1) promotes cell survival and induces an inflammatory response by activating the NF-κB, p38 MAPK, JNK and ERK signalling pathways. If caspase-8 is present in cells, deubiquitination of RIPK1 results in the formation of either complex IIa or complex IIb, leading to RIPK1-independent apoptosis (RIA) or RIPK1-dependent apoptosis (RDA), respectively. If caspase-8 is absent, necroptosis is initiated, in which RIPk1, receptor-interacting protein kinase 3 (RIPK3) and mixed lineage kinase domain-like (MLKL) protein play a key role.
